Reaction: reduced 2[4Fe-4S]-[ferredoxin] (MNXM1089883) + 2 ATP (MNXM3) + protochlorophyllide a (MNXM738916) + 2 H2O (WATER) = oxidized 2[4Fe-4S]-[ferredoxin] (MNXM1089884) + chlorophyllide a (MNXM1108184) + 2 ADP (MNXM40333) + 2 phosphate (MNXM9)
Not balanced or not checked.
Compounds:
- reduced 2[4Fe-4S]-[ferredoxin] (MNXM1089883; rheaG:10002)
- ATP (MNXM3; chebi:30616), C10H12N5O13P3, charge -4, SMILES NC1=NC=NC2=C1N=CN2[C@@H]1O[C@H](COP(=O)([O-])OP(=O)([O-])OP(=O)([O-])[O-])[C@@H](O)[C@H]1O
- protochlorophyllide a (MNXM738916; chebi:83350), C35H30MgN4O5, charge -2, SMILES C=CC1=C(C)C2=CC3=[N+]4C(=C5C6=C(C(=O)[C-]5C(=O)OC)C(C)=C5C=C7C(CC)=C(C)C8=[N+]7[Mg-2]4(N2C1=C8)N56)C(CCC(=O)[O-])=C3C
- H2O (WATER; mnx:WATER), H2O, charge 0, SMILES [H]O[H]
- oxidized 2[4Fe-4S]-[ferredoxin] (MNXM1089884; rheaG:10004)
- chlorophyllide a (MNXM1108184; chebi:83348), C35H32MgN4O5, charge -2, SMILES C=CC1=C(C)C2=CC3=[N+]4C(=C5C6=C(C(=O)[C-]5C(=O)OC)C(C)=C5C=C7C(CC)=C(C)C8=[N+]7[Mg-2]4(N2C1=C8)N56)[C@@H](CCC(=O)[O-])[C@@H]3C
- ADP (MNXM40333; chebi:456216), C10H12N5O10P2, charge -3, SMILES NC1=NC=NC2=C1N=CN2[C@@H]1O[C@H](COP(=O)([O-])OP(=O)([O-])[O-])[C@@H](O)[C@H]1O
- phosphate (MNXM9; chebi:43474), HO4P, charge -2, SMILES [H]OP(=O)([O-])[O-]

The same reaction in each source database:
- Rhea: chlorophyllide a + oxidized 2[4Fe-4S]-[ferredoxin] + 2 ADP + 2 phosphate = protochlorophyllide a + reduced 2[4Fe-4S]-[ferredoxin] + 2 ATP + 2 H2O

Names: ferredoxin:protochlorophyllide reductase (ATP-dependent)
EC numbers: 1.3.7.7 (ferredoxin:protochlorophyllide reductase (ATP-dependent))
Source identifiers: Rhea 28202
MetaNetX MNXR166532
